GPX1 (glutathione peroxidase 1)
Signalling relations curated in SPIKE. Organism: Homo sapiens.

Upstream: TP53 activates (+) GPX1 by transcription regulation. Automated transfer [Riley 2008, PMID 18431400]
Upstream: ABL1 activates (+) GPX1 by phosphorylation [Cao 2003, PMID 12893824] [Colicelli 2010, PMID 20841568]
Upstream: ABL2 activates (+) GPX1 by phosphorylation [Colicelli 2010, PMID 20841568] [Cao 2003, PMID 12893824]